Complex: P53alpha-P53gamma complex
Species: Homo sapiens
Database: CORUM
Description: p53beta and p53gamma modulate p53alpha transcriptional activity through, at least in part, the formation of DNA-mediated p53alpha/p53beta and p53alpha/p53gamma protein complex (PMID:24926616). P53alpha and P53gamma are splice variants of TP53.
Cell line: MCF cells
Purification: coimmunoprecipitation
Reference: PMID 24926616

Subunits (1):
- TP53 (tumor protein p53): Cellular tumor antigen p53
